MNXR158045: 3-hydroxacyl-CoA dehydrogenase (16:1 3-hydroxy-(7Z))

Reaction: 3-hydroxy-(7Z)-hexadecenoyl-CoA + NAD(+) = 3-oxo-(7Z)-hexadecenoyl-CoA + NADH
Not balanced or not checked.
Compounds:
- 3-hydroxy-(7Z)-hexadecenoyl-CoA (MNXM1091796; biggM:3hhd7coa)
- NAD(+) (MNXM8; chebi:57540), C21H26N7O14P2, charge -1, SMILES NC(=O)C1=CC=C[N+]([C@@H]2O[C@H](COP(=O)([O-])OP(=O)([O-])OC[C@H]3O[C@@H](N4C=NC5=C4N=CN=C5N)[C@H](O)[C@@H]3O)[C@@H](O)[C@H]2O)=C1
- 3-oxo-(7Z)-hexadecenoyl-CoA (MNXM1091885; biggM:3ohd7coa)
- NADH (MNXM10; chebi:57945), C21H27N7O14P2, charge -2, SMILES NC(=O)C1=CN([C@@H]2O[C@H](COP(=O)([O-])OP(=O)([O-])OC[C@H]3O[C@@H](N4C=NC5=C4N=CN=C5N)[C@H](O)[C@@H]3O)[C@@H](O)[C@H]2O)C=CC1

The same reaction in each source database:
- BiGG HADH161_3H7Z_m (3-hydroxacyl-CoA dehydrogenase (16:1 3-hydroxy-(7Z))): H+ + Nicotinamide adenine dinucleotide - reduced + 3-oxo-(7Z)-hexadecenoyl-CoA = Nicotinamide adenine dinucleotide + 3-hydroxy-(7Z)-hexadecenoyl-CoA
